Organism: Mus musculus
Source: PhosphoSitePlus regulatory sites

Modified sites with a known effect (1):
- S161 phosphorylation: TLLPRLPsEPGMTLL | domain Aida_C2 | function: molecular association, regulation; intracellular localization | protein binding: UCP1 (induced) | note: activates thermogenesis | PMID 33664495

Protein: Aida (axin interactor, dorsalization associated)
Protein type: Cell development/differentiation
UniProt: Q8C4Q6
